Regulon: SgaR regulon
Species: Streptococcus sanguinis SK36
Database: RegPrecise 3
Biological process: Ascorbate utilization
Effector: HPr, phosphocarrier protein; SgaB, ascorbate-specific PTS system EIIB component
Regulator family: BglG
Regulator locus tag: SSA_2078
Regulog: SgaR - Streptococcaceae
Regulator type: Transcription factor
Regulation mode: repressor
Size: 7 genes in 2 operons
Method: comparative genomics reconstruction; positions are relative to the first gene's start codon

Regulated operons:
- sgaT-sgaB-sgaC-sgaH-sgaU-sgaE. Site: AACAGTCGCCTGTGTA at -99 (score 3.9). Genes: sgaT (SSA_2093): Ascorbate-specific PTS system, EIIC component; sgaB (SSA_2092): Ascorbate-specific PTS system, EIIB component (EC 2.7.1.69); sgaC (SSA_2091): Ascorbate-specific PTS system, EIIA component (EC 2.7.1.-); sgaH (SSA_2090): 3-keto-L-gulonate 6-phosphate decarboxylase; sgaU (SSA_2089): L-xylulose 5-phosphate 3-epimerase (EC 5.1.3.-); sgaE (SSA_2088): L-ribulose-5-phosphate 4-epimerase (EC 5.1.3.4).
- sgaG. Site: AACACAGACCTGTGTT at -96 (score 5.8). Genes: sgaG (SSA_2076): Predicted L-ascorbate-6-phosphate lactonase (EC 3.1.1.-).
